Medroxyprogesterone Acetate
Rattus norvegicus, Comparative Toxicogenomics Database, MeSH D017258

Medroxyprogesterone Acetate results in increased expression of mRNA:
- F2r (PMID 11733402)
- Gsta2 (PMID 11502894)

Medroxyprogesterone Acetate affects the expression of:
- Prdx5, Sod2 (PMID 21159850)

Medroxyprogesterone Acetate binds to protein:
- Ar (PMID 14565775)

Medroxyprogesterone Acetate results in decreased expression of mRNA:
- Ccl2 (PMID 18606702)

Medroxyprogesterone Acetate results in decreased expression of protein:
- Ccl2 (PMID 18606702)

Medroxyprogesterone Acetate results in decreased secretion of protein:
- Ccl2 (PMID 18606702)

Medroxyprogesterone Acetate results in increased expression of protein:
- F2r (PMID 11733402)

Interactions in context:
- Medroxyprogesterone Acetate inhibits the reaction [Ethinyl Estradiol results in increased expression of C3 mRNA] (PMID 11566438)
- Mifepristone inhibits the reaction [Medroxyprogesterone Acetate inhibits the reaction [Ethinyl Estradiol results in increased expression of C3 mRNA]] (PMID 11566438, 16806946)
- [Medroxyprogesterone Acetate co-treated with Estradiol] results in increased expression of CYBB protein (PMID 21670166)
- [Medroxyprogesterone Acetate co-treated with Bucladesine] results in increased expression of DES mRNA (PMID 19089455)
- Medroxyprogesterone Acetate promotes the reaction [F2 protein results in increased expression of F3 mRNA] (PMID 11733402)
- Mifepristone inhibits the reaction [Medroxyprogesterone Acetate results in increased expression of F2R mRNA] (PMID 11733402)
- [Medroxyprogesterone Acetate co-treated with Estradiol] results in increased expression of NCF2 protein (PMID 21670166)
- Medroxyprogesterone Acetate inhibits the reaction [Estradiol results in increased expression of NOS3 protein] (PMID 15358673)
- [Medroxyprogesterone Acetate co-treated with Estradiol] affects the expression of PRDX5 (PMID 21159850)
- [Medroxyprogesterone Acetate co-treated with Bucladesine] results in increased expression of PRL8A2 mRNA (PMID 19089455)
- [Medroxyprogesterone Acetate co-treated with Estradiol] affects the expression of SOD2 (PMID 21159850)
